Automatic matches of the figure's words to Homo sapiens gene names (unchecked): CD28, TRAF6, MYC, RHEB, LDHA, FABP4, FABP5, LPA, PDK1, HMGCR, FASN

Caption: Immune signals from the TCR, co-stimulatory molecules and cytokine receptors activate PI3K and thus the tyrosine kinase AKT. Active AKT phosphorylates and inhibits the tuberous sclerosis complex (TSC), stimulating the activity of mTORC1. mTORC1 stimulates aerobic glycolysis and lipid synthesis indirectly through supporting the activity of transcription factors like MYC, HIF1 and SREBP that promote the expression of key enzymes in these processes. The AMP-activated-protein kinase (AMPK) is activated by high AMP and ADP (signalling metabolic stress) and antagonizes mTORC1 activity by stabilization of the repressor TSC and inhibition of the mTORC1 subunit Raptor. AMPK also indirectly promotes mitochondrial biogenesis through the activity of the transcriptional coactivator PGC1α. Moreover, AMPK can inhibit the synthesis of fatty acids and stimulate the oxidation of long-chain fatty acids (LCFA) by blocking the production of malonyl-CoA by the acetyl-CoA carboxylase (ACC½), and thus also relieving the inhibition on carnitine palmitoyltransferase 1 (CPT1) by malonyl-CoA. CPT1 is the rate-controlling enzyme for the transport of LCFAs into the mitochondrial matrix, where they can be metabolized into acetyl-CoA and reduced molecules through fatty acid oxidation (FAO). Short- and medium-chain fatty acids (SCFAs and MCFAs) enter FAO independently of CPT activity. In CD8+ T cells, glucose enters the cell through the Glut1 and Glut3 glucose transporters and is converted into pyruvate through glycolysis. In resting cells, pyruvate dehydrogenase (PDH) in the mitochondria converts this pyruvate to acetyl-CoA, which is further oxidized in the tricarboxylic acid (TCA) cycle, together with acetyl-CoA obtained from FAO. The TCA cycle generates reduced NADH and FADH2, whose oxidation by members of the electron transport chain (ETC) consumes molecular oxygen (O2) and supports the generation of ATP by oxidative phosphorylation (OxPhos). In activated cells, a mayor part of the pyruvate produced after glycolysis is reduced to lactate by the enzyme lactate dehydrogenase (LDHA), and much of the acetyl-CoA obtained in the mitochondria is shuttled to the cytoplasm to sustain lipid synthesis. PDK1, pyruvate dehydrogenase kinase 1; PPP, pentose phosphate pathway; HMGCR hydroxy-methyl-glutaryl-CoA reductase; FASN, fatty acid synthase; CACT, carnitine-acylcarnitine translocase; (V)LCAD, (very) long-chain acyl-CoA dehydrogenase; RHEB, RAS homolog enriched in brain; FABP, fatty acid binding protein; PL, phospholipid; TAG, triacylglycerol; TRAF6, TNF-associated factor 6.
Paper: Fatty acid metabolism in CD8+ T cell memory: challenging current concepts. Brenda Raud, et al. Immunol Rev. 2018 May;283(1):213-231. PMC6691976, F1
Pathway figure: Metabolic pathways regulated during T cell differentiation
